Organism: Bradyrhizobium japonicum USDA 110
Source: RegPrecise 3
Regulator type: RNA regulatory element
Size: 3 genes in 2 operons
Method: comparative genomics reconstruction; positions are relative to the first gene's start codon

Regulated operons:
Operon metX-metW
  Element: GCCTGTTCCGTGGTC... at -170 (score 79.7)
  metX (blr1399): Homoserine O-acetyltransferase (EC 2.3.1.31)
  metW (blr1400): Methionine biosynthesis protein MetW
Operon metY
  Element: TCACTTATCCCGTGG... at -90 (score 84.7)
  metY (bll1105): O-succinylhomoserine sulfhydrylase (EC 2.5.1.48) / O-acetylhomoserine sulfhydrylase (EC 2.5.1.49)

Regulon: SAM_alpha regulon
Biological process: Methionine biosynthesis
Effector: S-adenosylmethionine
Regulator family: RF00521
Regulog: SAM_alpha - Rhizobiales
